EC 2.3.1.n12: sinapoyl-beta-D-glucose:anthocyanin sinapoyltransferase

Reaction catalysed:
- anthocyanin A8 + 1-O-(trans-sinapoyl)-beta-D-glucose = anthocyanin A11 + D-glucose
Comments:
- The product is the most abundant anthocyanin in the plant Arabidopsis thaliana.
- The enzyme likely sinapoylates other anthocyanins in the plant.
Class: Transferases (EC 2.-.-.-) > Acyltransferases (EC 2.3.-.-) > Transferring groups other than amino-acyl groups (EC 2.3.1.-)
Rhea reactions: anthocyanin A8 + 1-O-(trans-sinapoyl)-beta-D-glucose = anthocyanin A11 + D-glucose (RHEA:35579)
